# CRP regulon (part 3 of 5)

Organism: Escherichia coli K-12 MG1655
Source: RegulonDB 14.5
Regulator type: transcription factor
Targets: 569 genes (441 activated, 84 repressed, 44 both)
Site symmetry: inverted-repeat
Sequences: binding site in capitals, flanks in lower case

CRP appears to interact with the Sxy protein to regulate some genes related to DNA uptake (natural competence). The residues Q194 and L196, located in the named Sxy Interacting Region (SIR) and close to the DNA-binding region in CRP, appear to be involved in the CRP-Sxy interaction . The CRP-Sxy complex recognized a DNA-binding site that has an asymmetric organization: it has two distinct half sites, one of which is similar to the canonical CRP DNA-binding site, but the other half site is less conserved . In E. coli and in some other bacteria, the putative regulon CRP-Sxy has been identified through microarray analysis .

Regulated transcription units and genes:
- malK-lamB-malM (promoter malKp, sigma70): malK, maltose ABC transporter ATP binding subunit; lamB, maltose outer membrane channel / phage lambda receptor protein; malM, maltose regulon periplasmic protein
    activator when bound to cyclic-AMP, site ttccttacatGACCTCGGTTTAGTTCACAGAAgccgtgttct at -100.5 from the transcription start; confirmed evidence (binding of purified proteins; site mutation; automated inference based on similarity to consensus sequences). PMID 1824723, 2538630, 2664421
    activator when bound to cyclic-AMP, site gaattggcggTAATGTGGAGATGCGCACATAAaatcgccacg at -166.5 from the transcription start; confirmed evidence (binding of purified proteins; site mutation; a person inferred or reviewed a computer inference of sequence function based on similarity to a consensus sequence.; automated inference based on similarity to consensus sequences). PMID 2664421, 11013224, 1824723, 2538630
    activator when bound to cyclic-AMP, site caccgtcgctTTGTGTGATCTCTGTTACAGAAttggcggtaa at -195.5 from the transcription start; confirmed evidence (site mutation; a person inferred or reviewed a computer inference of sequence function based on similarity to a consensus sequence.; binding of purified proteins). PMID 2664421, 11013224, 1824723, 2538630, 1569008
    activator when bound to cyclic-AMP, site tcgccacgatTTTTGCAAGCAACATCACGAAAttccttacat at -132.5 from the transcription start; confirmed evidence (site mutation; a person inferred or reviewed a computer inference of sequence function based on similarity to a consensus sequence.; binding of purified proteins). PMID 2664421, 11013224, 1824723, 2538630
- aceBAK (promoter aceBp, sigma70): aceB, malate synthase A; aceA, isocitrate lyase; aceK, isocitrate dehydrogenase kinase/phosphatase
    repressor when bound to cyclic-AMP, site ttaaaatggaAATTGTTTTTGATTTTGCATTTtaaatgagta at -30.5 from the transcription start; weak evidence (automated inference based on similarity to consensus sequences; gene expression analysis). PMID 15659676
- araBAD (promoter araBp, sigma70): araB, ribulokinase; araA, L-arabinose isomerase; araD, L-ribulose-5-phosphate 4-epimerase AraD
    activator when bound to cyclic-AMP, site tccacattgaTTATTTGCACGGCGTCACACTTtgctatgcca at -93.5 from the transcription start; confirmed evidence (a person inferred or reviewed a computer inference of sequence function based on similarity to a consensus sequence.; site mutation; binding of purified proteins; gene expression analysis). PMID 1848302, 2521619, 9440505, 2962192, 3041410, 3279415
- araC (promoter araCp, sigma70): araC, DNA-binding transcriptional dual regulator AraC
    activator when bound to cyclic-AMP, site tggcatagcaAAGTGTGACGCCGTGCAAATAAtcaatgtgga at -54.5 from the transcription start; confirmed evidence (a person inferred or reviewed a computer inference of sequence function based on similarity to a consensus sequence.; site mutation; binding of purified proteins; gene expression analysis). PMID 1848302, 2521619, 9440505, 2962192, 3041410, 3279415
- cirA (promoter cirAp2, sigma70): cirA, ferric catecholate outer membrane transporter CirA
    activator when bound to cyclic-AMP, site gacgtgaagaAGATGTGAGCGATAACCCATTTtattttcgta at 131.5 from the transcription start; weak evidence (a person inferred or reviewed a computer inference of sequence function based on similarity to a consensus sequence.; gene expression analysis). PMID 2160948
- cirA (promoter cirAp1, sigma70): cirA, ferric catecholate outer membrane transporter CirA
    activator when bound to cyclic-AMP, site gacgtgaagaAGATGTGAGCGATAACCCATTTtattttcgta at 118.5 from the transcription start; weak evidence (a person inferred or reviewed a computer inference of sequence function based on similarity to a consensus sequence.; gene expression analysis). PMID 2160948
- cyaA (promoter cyaAp, sigma70): cyaA, adenylate cyclase
    repressor when bound to cyclic-AMP, site cagcaaggtgTTAAATTGATCACGTTTTAGACcattttttcg at -2.0 from the transcription start; strong evidence (a person inferred or reviewed a computer inference of sequence function based on similarity to a consensus sequence.; binding of purified proteins; gene expression analysis). PMID 2982847, 9003304
- deoCABD (promoter deoCp2, sigma70): deoC, deoxyribose-phosphate aldolase; deoA, thymidine phosphorylase; deoB, phosphopentomutase; deoD, purine nucleoside phosphorylase
    activator when bound to cyclic-AMP, site tgaaagtgaaTTATTTGAACCAGATCGCATTAcagtgatgca at -93.5 from the transcription start; confirmed evidence (binding of purified proteins; automated inference based on similarity to consensus sequences; site mutation; a person inferred or reviewed a computer inference of sequence function based on similarity to a consensus sequence.; gene expression analysis). PMID 11574471, 12667072, 15520470, 1647022, 1655726, 1661372, 1962841, 2170326, 8221894, 8394345, 8969182, 1649947, 2575702, 2667765, 3019678, 8626289
    activator when bound to cyclic-AMP, site agatttccttAATTGTGATGTGTATCGAAGTGtgttgcggag at -40.5 from the transcription start; confirmed evidence (binding of purified proteins; site mutation; a person inferred or reviewed a computer inference of sequence function based on similarity to a consensus sequence.; gene expression analysis). PMID 12667072, 1647022, 1649947, 1655726, 1661372, 1962841, 2170326, 8221894, 8394345, 8969182, 11574471, 6329724, 8626289
    repressor when bound to cyclic-AMP, site tgaaagtgaaTTATTTGAACCAGATCGCATTAcagtgatgca at -93.5 from the transcription start; confirmed evidence (binding of purified proteins; automated inference based on similarity to consensus sequences; site mutation; a person inferred or reviewed a computer inference of sequence function based on similarity to a consensus sequence.; gene expression analysis). PMID 11574471, 12667072, 15520470, 1647022, 1655726, 1661372, 1962841, 2170326, 8221894, 8394345, 8969182, 1649947, 2575702, 2667765, 3019678, 8626289
- serC (promoter serCp1, sigma70): serC, phosphoserine/phosphohydroxythreonine aminotransferase
    repressor when bound to cyclic-AMP, site agagattcttTTGTGTGATGCAAGCCACATTTttgccctcaa at -86.0 from the transcription start; strong evidence (a person inferred or reviewed a computer inference of sequence function based on similarity to a consensus sequence.; site mutation; gene expression analysis). PMID 8018734, 9171388
- zraSR (promoter zraSp, sigma54): zraS, sensor histidine kinase ZraS; zraR, DNA-binding transcriptional activator ZraR
    activator when bound to cyclic-AMP, site ccagggcaatTTTCGTGTTCCGTTTCATGGTTaatcctccag at -223.5 from the transcription start; weak evidence (automated inference based on similarity to consensus sequences; gene expression analysis). PMID 15520470
- mlc (promoter mlcp1, sigma70): mlc, DNA-binding transcriptional repressor Mlc
    repressor when bound to cyclic-AMP, site aaagcccgaaAAATGTGCTGTTAATCACATGCctaagtaaaa at -58.5 from the transcription start; weak evidence (a person inferred or reviewed a computer inference of sequence function based on similarity to a consensus sequence.; automated inference based on similarity to consensus sequences; gene expression analysis). PMID 11340070, 29343727
- mlc-ynfK (promoter mlcp2, sigma70): mlc, DNA-binding transcriptional repressor Mlc; bidA, dethiobiotin synthetase BidA
    activator when bound to cyclic-AMP, site aaagcccgaaAAATGTGCTGTTAATCACATGCctaagtaaaa at -70.5 from the transcription start; weak evidence (a person inferred or reviewed a computer inference of sequence function based on similarity to a consensus sequence.; automated inference based on similarity to consensus sequences; gene expression analysis). PMID 11340070, 29343727
- metY (promoter metYp2, sigma70): metY, tRNA-initiator Met(CAU)
    repressor when bound to cyclic-AMP, site aacgttgacaAAATGTGGCGTGGATCACTATAatgcctgcag at -19.5 from the transcription start; confirmed evidence (binding of purified proteins; site mutation; gene expression analysis). PMID 12730174
- spf-spfP (promoter spfp, sigma70): spf, small regulatory RNA Spot 42; spfP, dual-function small protein SpfP
    repressor when bound to cyclic-AMP, site agctgtcacgTTTTGTGATGGCTATTAGAAATtcctatgcaa at -84.5 from the transcription start; weak evidence (a person inferred or reviewed a computer inference of sequence function based on similarity to a consensus sequence.). PMID 2454912
- hyfABCDEFGHIJR-focB (promoter hyfAp, sigma54): hyfA, hydrogenase 4 component A; hyfB, hydrogenase 4 component B; hyfC, hydrogenase 4 component C; hyfD, hydrogenase 4 component D; hyfE, hydrogenase 4 component E; hyfF, hydrogenase 4 component F; hyfG, hydrogenase 4 catalytic subunit HyfG; hyfH, hydrogenase 4 component H; hyfI, hydrogenase 4 catalytic subunit HyfI; hyfJ, putative hydrogenase 4 assembly protein; hyfR, DNA-binding transcriptional activator HyfR; focB, formate channel FocB
    activator when bound to cyclic-AMP, site atacctcactTCTCGTGATCAAGATCACATTCtcgctttccc at -160.5 from the transcription start; weak evidence (a person inferred or reviewed a computer inference of sequence function based on similarity to a consensus sequence.; automated inference based on similarity to consensus sequences; gene expression analysis). PMID 14702328, 29343727
- putP (promoter putPp4, sigma70): putP, proline:Na+ symporter
    repressor when bound to cyclic-AMP, site aggtgcaaccGCAAAAAATGTGAGAGAGTGCAacctgatgaa at -106.0 from the transcription start; weak evidence (a person inferred or reviewed a computer inference of sequence function based on similarity to a consensus sequence.; gene expression analysis). PMID 3302614
    repressor when bound to cyclic-AMP, site aaaatttaatGTAAATGGTGTGTTAAATCGATtgtgaataac at -44.5 from the transcription start; weak evidence (a person inferred or reviewed a computer inference of sequence function based on similarity to a consensus sequence.; gene expression analysis). PMID 3302614
    repressor when bound to cyclic-AMP, site caacctgatgAAAAATAGTGTCGCTGAGCACTaaaatttaat at -76.5 from the transcription start; weak evidence (a person inferred or reviewed a computer inference of sequence function based on similarity to a consensus sequence.; gene expression analysis). PMID 3302614
- yiaKLMNO-lyx-sgbHUE (promoter yiaKp1, sigma70): yiaK, 2,3-diketo-L-gulonate reductase; yiaL, DUF386 domain-containing protein YiaL; yiaM, 2,3-diketo-L-gulonate:Na+ symporter - membrane subunit; yiaN, 2,3-diketo-L-gulonate:Na+ symporter - membrane subunit; yiaO, 2,3-diketo-L-gulonate:Na+ symporter - periplasmic binding protein; lyxK, L-xylulose kinase; sgbH, 3-keto-L-gulonate-6-phosphate decarboxylase SgbH; sgbU, putative L-xylulose 5-phosphate 3-epimerase; sgbE, L-ribulose-5-phosphate 4-epimerase SgbE
    effect not stated when bound to cyclic-AMP, site aaaacaaggaAGCCTGGGATGAAAGTGACATTtgagcagtta at 62.5 from the transcription start; strong evidence (a person inferred or reviewed a computer inference of sequence function based on similarity to a consensus sequence.; binding of purified proteins; gene expression analysis). PMID 10913096
    activator when bound to cyclic-AMP, site tggtagcgcaAAGTGTGCCGTAGTTCACGATCtcgacagata at -105.5 from the transcription start; strong evidence (a person inferred or reviewed a computer inference of sequence function based on similarity to a consensus sequence.; binding of purified proteins; gene expression analysis). PMID 10913096
- dcuB-fumB (promoter dcuBp1, sigma70): dcuB, anaerobic C4-dicarboxylate transporter DcuB; fumB, fumarase B
    activator when bound to cyclic-AMP, site agccaatattCACTGTGAGGTATTTGCTAAAGccggtaacga at -106.5 from the transcription start; weak evidence (a person inferred or reviewed a computer inference of sequence function based on similarity to a consensus sequence.; gene expression analysis). PMID 9852003, 14996819
- acnA (promoter acnAp2, sigma70): acnA, aconitate hydratase 1
    activator when bound to cyclic-AMP, site ctcttttatcAATTTGGGTTGTTATCAAATCGttacgcgatg at -40.5 from the transcription start; weak evidence (a person inferred or reviewed a computer inference of sequence function based on similarity to a consensus sequence.; gene expression analysis). PMID 9421904
- acnB (promoter acnBp1, sigma70): acnB, AcnB
    activator when bound to cyclic-AMP, site tatgttgcttTTTTGTAAACAGATTAACACCTcgtcaaaatc at -37.5 from the transcription start; weak evidence (a person inferred or reviewed a computer inference of sequence function based on similarity to a consensus sequence.; gene expression analysis). PMID 9421904
- hlyE (promoter hlyEp): hlyE, hemolysin E
    activator when bound to cyclic-AMP, site acattaaacaTTGTTTGATATTTATCATATTAatagaaataa at -61.5 from the transcription start; confirmed evidence (binding of purified proteins; site mutation; gene expression analysis). PMID 11053378, 14996792
- hupB (promoter hupBp3, sigma70): hupB, DNA-binding protein HU-β
    activator when bound to cyclic-AMP, site gtgactgcaaAATAGTGACCTCGCGCAAAATGcactaataaa at -83.5 from the transcription start; strong evidence (binding of purified proteins; gene expression analysis). PMID 8913296
- xseA (promoter xseAp, sigma70): xseA, exodeoxyribonuclease VII subunit XseA
    repressor when bound to cyclic-AMP, site tgctgatttaGAATTTGATCTCGCTCACATGTtaccttctca at 28.5 from the transcription start; confirmed evidence (binding of purified proteins; site mutation; gene expression analysis). PMID 19633076, 10856643
- feaR (promoter feaRp2, sigma70): feaR, DNA-binding transcriptional activator FeaR
    activator when bound to cyclic-AMP, site tcgctttgtcAGCTGTGACAAGCTCCGCAAATcgtgacaata at -111.5 from the transcription start; weak evidence (a person inferred or reviewed a computer inference of sequence function based on similarity to a consensus sequence.). PMID 8631685, 24013633
- uxuAB (promoter uxuAp, sigma70): uxuA, D-mannonate dehydratase; uxuB, D-mannonate oxidoreductase
    activator when bound to cyclic-AMP, site ggtcaaccatTGTTGCGATGAATGTCACATCCtctgatcaat at -142.5 from the transcription start; weak evidence (automated inference based on similarity to consensus sequences; gene expression analysis). PMID 15516583, 15520470, 11115104, 8550444
    activator when bound to cyclic-AMP, site agagtgaaatTCTTGTGATGTGGTTAACCAATttcagaattc at -57.5 from the transcription start; strong evidence (a person inferred or reviewed a computer inference of sequence function based on similarity to a consensus sequence.; binding of purified proteins). PMID 3083215, 11115104
- plaR (promoter plaRp, sigma70): plaR, DNA-binding transcriptional repressor PlaR
    repressor when bound to cyclic-AMP, site tatctgtcgaGATCGTGAACTACGGCACACTTtgcgctacca at 50.5 from the transcription start; strong evidence (a person inferred or reviewed a computer inference of sequence function based on similarity to a consensus sequence.; binding of purified proteins; gene expression analysis). PMID 10913096
- gadBC (promoter gadBp, sigma70): gadB, glutamate decarboxylase B; gadC, L-glutamate:4-aminobutyrate antiporter
    repressor when bound to cyclic-AMP, site cgataaataaCATTAGGATTTTGTTATTTAAAcacgagtcct at -63.5 from the transcription start; weak evidence (a person inferred or reviewed a computer inference of sequence function based on similarity to a consensus sequence.; gene expression analysis). PMID 11238978
- gadAX (promoter gadAp, sigma70): gadA, glutamate decarboxylase A; gadX, DNA-binding transcriptional dual regulator GadX
    repressor when bound to cyclic-AMP, site cgtttttctgCTTAGGATTTTGTTATTTAAATtaagcctgta at -62.5 from the transcription start; weak evidence (a person inferred or reviewed a computer inference of sequence function based on similarity to a consensus sequence.; gene expression analysis). PMID 11238978
- glpEGR (promoter glpEp): glpE, thiosulfate sulfurtransferase GlpE; glpG, rhomboid protease GlpG; glpR, DNA-binding transcriptional repressor GlpR
    activator when bound to cyclic-AMP, site aaaaacatttTAGAGTGATATGTATAACATTAtggcgtttat at -58.5 from the transcription start; strong evidence (a person inferred or reviewed a computer inference of sequence function based on similarity to a consensus sequence.; binding of purified proteins; gene expression analysis). PMID 1372899, 8955387, 9524241, 3045087, 8955388
- dadAX (promoter dadAp1, sigma70): dadA, D-amino acid dehydrogenase; dadX, alanine racemase 2
    activator when bound to cyclic-AMP, site tgagttatcaAGATGTGATTAGATTATTATTCttttactgta at 20.5 from the transcription start; strong evidence (a person inferred or reviewed a computer inference of sequence function based on similarity to a consensus sequence.; binding of purified proteins; gene expression analysis). PMID 10216857, 8955407, 7906689, 9648752
    activator when bound to cyclic-AMP, site agagtcagggAGATGTGAGCCAGCTCACCATAaaaaagccgc at -43.5 from the transcription start; strong evidence (a person inferred or reviewed a computer inference of sequence function based on similarity to a consensus sequence.; binding of purified proteins; gene expression analysis). PMID 10216857, 8955407, 9648752, 7906689
    repressor when bound to cyclic-AMP, site tgagttatcaAGATGTGATTAGATTATTATTCttttactgta at 20.5 from the transcription start; strong evidence (a person inferred or reviewed a computer inference of sequence function based on similarity to a consensus sequence.; binding of purified proteins; gene expression analysis). PMID 10216857, 8955407, 7906689, 9648752
- dadAX (promoter dadAp3, sigma70): dadA, D-amino acid dehydrogenase; dadX, alanine racemase 2
    activator when bound to cyclic-AMP, site tgagttatcaAGATGTGATTAGATTATTATTCttttactgta at -9.5 from the transcription start; strong evidence (a person inferred or reviewed a computer inference of sequence function based on similarity to a consensus sequence.; binding of purified proteins; gene expression analysis). PMID 10216857, 8955407, 9648752, 7906689
    activator when bound to cyclic-AMP, site agagtcagggAGATGTGAGCCAGCTCACCATAaaaaagccgc at -72.5 from the transcription start; strong evidence (a person inferred or reviewed a computer inference of sequence function based on similarity to a consensus sequence.; binding of purified proteins; gene expression analysis). PMID 10216857, 8955407, 9648752, 7906689
- hupA (promoter hupAp): hupA, DNA-binding protein HU-α
    activator when bound to cyclic-AMP, site taagaccagaAAACGTGATTTAACGCCTGATTtgtcgtacct at -63.5 from the transcription start; strong evidence (binding of purified proteins; gene expression analysis). PMID 8913296
- xylAB (promoter xylAp): xylA, xylose isomerase; xylZ, small RNA XylZ; xylB, xylulokinase
    activator when bound to cyclic-AMP, site ttccattttaTTTTGCGAGCGAGCGCACACTTgtgaattatc at -81.5 from the transcription start; weak evidence (a person inferred or reviewed a computer inference of sequence function based on similarity to a consensus sequence.; automated inference based on similarity to consensus sequences; gene expression analysis). PMID 29343727, 9371449, 11750821
- xylFGHR (promoter xylFp): xylF, xylose ABC transporter periplasmic binding protein; xylG, xylose ABC transporter ATP binding subunit; xylH, xylose ABC transporter membrane subunit; xylR, DNA-binding transcriptional dual regulator XylR
    activator when bound to cyclic-AMP, site gataattcacAAGTGTGCGCTCGCTCGCAAAAtaaaatggaa at -180.5 from the transcription start; weak evidence (a person inferred or reviewed a computer inference of sequence function based on similarity to a consensus sequence.; automated inference based on similarity to consensus sequences; gene expression analysis). PMID 29343727, 9371449, 11750821
- nmpC (promoter nmpCp): nmpC, DLP12 prophage; putative outer membrane porin NmpC
    activator when bound to cyclic-AMP, site accaaaacttACATCTTGAAATAATCACATTGattagatgaa at -31.5 from the transcription start; strong evidence (a person inferred or reviewed a computer inference of sequence function based on similarity to a consensus sequence.; site mutation). PMID 8057841
    activator when bound to cyclic-AMP, site ttcagataaaAATAGAGATCTACTTCACAAATcaaacgagaa at -73.5 from the transcription start; strong evidence (a person inferred or reviewed a computer inference of sequence function based on similarity to a consensus sequence.; site mutation). PMID 8057841
- grpE (promoter grpEp, sigma32): grpE, nucleotide exchange factor GrpE
    activator when bound to cyclic-AMP, site caatctccgcGAGCGTGCCAGTTTTCACATTCttcagttgca at -243.5 from the transcription start; weak evidence (automated inference based on similarity to consensus sequences; gene expression analysis). PMID 15520470, 29343727
- paaABCDEFGHIJK (promoter paaAp, sigma70): paaA, phenylacetyl-CoA 1,2-epoxidase, monooxygenase subunit; paaB, phenylacetyl-CoA 1,2-epoxidase subunit B; paaC, phenylacetyl-CoA 1,2-epoxidase, structural subunit; paaD, phenylacetate degradation protein; paaE, phenylacetyl-CoA 1,2-epoxidase, reductase subunit; paaF, putative 2,3-dehydroadipyl-CoA hydratase; paaG, putative ring 1,2-epoxyphenylacetyl-CoA isomerase (oxepin-CoA forming); paaH, 3-hydroxyadipyl-CoA dehydrogenase; paaI, phenylacetyl-CoA thioesterase; paaJ, β-ketoadipyl-CoA thiolase; paaK, phenylacetate-CoA ligase
    activator when bound to cyclic-AMP, site tataaaaataGGGTGCGAAATCCGTCACAGTTcaaacataca at -58.5 from the transcription start; confirmed evidence (a person inferred or reviewed a computer inference of sequence function based on similarity to a consensus sequence.; binding of purified proteins; site mutation; gene expression analysis). PMID 10766858
- paaZ (promoter paaZp): paaZ, fused 3-oxo-5,6-dehydrosuberyl-CoA semialdehyde dehydrogenase and oxepin-CoA hydrolase
    activator when bound to cyclic-AMP, site tgtatgtttgAACTGTGACGGATTTCGCACCCtatttttata at -136.5 from the transcription start; confirmed evidence (a person inferred or reviewed a computer inference of sequence function based on similarity to a consensus sequence.; binding of purified proteins; site mutation; gene expression analysis). PMID 10766858
- ompR-envZ (promoter ompRp1, sigma70): ompR, DNA-binding transcriptional dual regulator OmpR; envZ, sensor histidine kinase EnvZ
    repressor when bound to cyclic-AMP, site cgcacattggGTATAACGTGATCATATCAACAgaatcaataa at -53.0 from the transcription start; confirmed evidence (a person inferred or reviewed a computer inference of sequence function based on similarity to a consensus sequence.; binding of purified proteins; site mutation). PMID 1310090
- ompR-envZ (promoter ompRp3, sigma70): ompR, DNA-binding transcriptional dual regulator OmpR; envZ, sensor histidine kinase EnvZ
    activator when bound to cyclic-AMP, site cgcacattggGTATAACGTGATCATATCAACAgaatcaataa at -121.0 from the transcription start; confirmed evidence (a person inferred or reviewed a computer inference of sequence function based on similarity to a consensus sequence.; binding of purified proteins; site mutation). PMID 1310090
- ompR-envZ (promoter ompRp4, sigma70): ompR, DNA-binding transcriptional dual regulator OmpR; envZ, sensor histidine kinase EnvZ
    repressor when bound to cyclic-AMP, site cgcacattggGTATAACGTGATCATATCAACAgaatcaataa at -5.0 from the transcription start; confirmed evidence (a person inferred or reviewed a computer inference of sequence function based on similarity to a consensus sequence.; binding of purified proteins; site mutation). PMID 1310090
- chbBCARFG (promoter chbBp): chbB, N,N'-diacetylchitobiose-specific PTS enzyme IIB component; chbC, N,N'-diacetylchitobiose-specific PTS enzyme IIC component; chbA, N,N'-diacetylchitobiose-specific PTS enzyme IIA component; chbR, ChbR; chbF, monoacetylchitobiose-6-phosphate hydrolase; chbG, chitooligosaccharide monodeacetylase ChbG
    activator when bound to cyclic-AMP, site tatttgcccgAAATGTGAAGAGGGTCATAACCacaggtcaag at -83.5 from the transcription start; strong evidence (a person inferred or reviewed a computer inference of sequence function based on similarity to a consensus sequence.; binding of purified proteins; automated inference based on similarity to consensus sequences; gene expression analysis). PMID 15066032, 15520470
- modABC (promoter modAp2, sigma70): modA, molybdate ABC transporter periplasmic binding protein; modB, molybdate ABC transporter membrane subunit; modC, molybdate ABC transporter ATP binding subunit
    activator when bound to cyclic-AMP, site tgccgatattTTTTCTTATCTACCTCACAAAGgttagcaata at -62.5 from the transcription start; weak evidence (automated inference based on similarity to consensus sequences; gene expression analysis). PMID 15520470
- pdhR-aceEF-lpdA (promoter pdhRp, sigma70): pdhR, DNA-binding transcriptional dual regulator PdhR; aceE, pyruvate dehydrogenase E1 component; aceF, pyruvate dehydrogenase E2 subunit; lpd, lipoamide dehydrogenase
    activator when bound to cyclic-AMP, site atgtgcacagTTTCATGATTTCAATCAAAACCtgtatggaca at -50.5 from the transcription start; weak evidence (automated inference based on similarity to consensus sequences; gene expression analysis). PMID 15659676
    activator when bound to cyclic-AMP, site caagttgttaAAATGTGCACAGTTTCATGATTtcaatcaaaa at -62.5 from the transcription start; weak evidence (automated inference based on similarity to consensus sequences; gene expression analysis). PMID 15659676
    activator when bound to cyclic-AMP, site taaagtctacATTTGTGCATAGTTACAACTTTgaaacgttat at -110.5 from the transcription start; weak evidence (automated inference based on similarity to consensus sequences; gene expression analysis). PMID 15659676
    activator when bound to cyclic-AMP, site tacatcaaagAAGTTTGAATTGTTACAAAAAGacttccgtca at -377.5 from the transcription start; weak evidence (automated inference based on similarity to consensus sequences; gene expression analysis). PMID 15659676
    activator when bound to cyclic-AMP, site ctttgaaacgTTATATATGTCAAGTTGTTAAAatgtgcacag at -82.5 from the transcription start; weak evidence (automated inference based on similarity to consensus sequences; a person inferred or reviewed a computer inference of sequence function based on similarity to a consensus sequence.; gene expression analysis). PMID 15659676, 8057842
    activator when bound to cyclic-AMP, site atatatgtcaAGTTGTTAAAATGTGCACAGTTtcatgatttc at -70.5 from the transcription start; weak evidence (automated inference based on similarity to consensus sequences; a person inferred or reviewed a computer inference of sequence function based on similarity to a consensus sequence.; gene expression analysis). PMID 15659676, 8057842
- csiE (promoter csiEp, sigma70): csiE, stationary phase-inducible protein CsiE
    activator when bound to cyclic-AMP, site acgcttgccaACATTTCTGATGATTAGCATTCccttcgccat at -42.5 from the transcription start; weak evidence (gene expression analysis). PMID 8596457
- caiF (promoter caiFp, sigma70): caiF, DNA-binding transcriptional activator CaiF
    activator when bound to cyclic-AMP, site ttgatgacatAAGCAGGATTTAGCTCACACTTatcgacggtg at -41.5 from the transcription start; weak evidence (binding of cellular extracts; gene expression analysis). PMID 8631699
- fixABCX (promoter fixAp, sigma70): fixA, putative electron transfer flavoprotein FixA; fixB, putative electron transfer flavoprotein FixB; fixC, putative oxidoreductase FixC; fixX, putative ferredoxin FixX
    activator when bound to cyclic-AMP, site gactttcaatATTGGTGATCCATAAAACAATAttgaaaattt at -126.5 from the transcription start; weak evidence (a person inferred or reviewed a computer inference of sequence function based on similarity to a consensus sequence.; gene expression analysis). PMID 10564497, 8631699, 9573142
    activator when bound to cyclic-AMP, site tgttttcaatATTGGTGAGGAACTTAACAATAttgaaagttg at -69.5 from the transcription start; weak evidence (a person inferred or reviewed a computer inference of sequence function based on similarity to a consensus sequence.; gene expression analysis). PMID 10564497, 8631699, 9573142
- sdhDAB (promoter sdhDp, sigma70): sdhD, succinate:quinone oxidoreductase, membrane protein SdhD; sdhA, succinate:quinone oxidoreductase, FAD binding protein; sdhB, succinate:quinone oxidoreductase, [Fe-S] cluster binding protein
    activator when bound to cyclic-AMP, site tgggcagcttCTTCGTCAAATTTATCATGTGGggcatcctta at -13.0 from the transcription start; weak evidence (binding of cellular extracts). PMID 3309132
- focA-pflB (promoter focAp1, sigma70): focA, formate channel FocA; pflB, pyruvate formate-lyase
    activator when bound to cyclic-AMP, site aagccaggcgAGATATGATCTATATCAATTTCtcatctataa at -40.5 from the transcription start; confirmed evidence (automated inference based on similarity to consensus sequences; a person inferred or reviewed a computer inference of sequence function based on similarity to a consensus sequence.; binding of cellular extracts; site mutation; gene expression analysis). PMID 15520470, 9157253
- ptsHI-crr (promoter ptsHp4, sigma70): ptsH, phosphocarrier protein HPr; ptsI, PTS enzyme I; crr, Enzyme IIAGlc
    activator when bound to cyclic-AMP, site ttaggtgcttTTTTGTGGCCTGCTTCAAACTTtcgcccctcc at -63.5 from the transcription start; strong evidence (binding of purified proteins; a person inferred or reviewed a computer inference of sequence function based on similarity to a consensus sequence.; gene expression analysis). PMID 10469172, 10464268, 7852310
- ptsHI-crr (promoter ptsHp2, sigma70): ptsH, phosphocarrier protein HPr; ptsI, PTS enzyme I; crr, Enzyme IIAGlc
    repressor when bound to cyclic-AMP, site gctgaatcgaTTTTATGATTTGGTTCAATTCTtcctttagcg at -35.5 from the transcription start; weak evidence (automated inference based on similarity to consensus sequences; a person inferred or reviewed a computer inference of sequence function based on similarity to a consensus sequence.; gene expression analysis). PMID 15520470, 2457575, 7852310
- ugpBAECQ (promoter ugpBp2, sigma70): ugpB, sn-glycerol 3-phosphate ABC transporter periplasmic binding protein; ugpA, sn-glycerol 3-phosphate ABC transporter membrane subunit UgpA; ugpE, sn-glycerol 3-phosphate ABC transporter membrane subunit UgpE; ugpC, sn-glycerol 3-phosphate ABC transporter ATP binding subunit; ugpQ, glycerophosphodiester phosphodiesterase UgpQ
    activator when bound to cyclic-AMP, site gccgtcaccgCCTTGTCATCTTTCTGACACCTtactatctta at -26.5 from the transcription start; strong evidence (binding of purified proteins; a person inferred or reviewed a computer inference of sequence function based on similarity to a consensus sequence.). PMID 1987150
- cytR (promoter cytRp, sigma70): cytR, CytR
    activator when bound to cyclic-AMP, site gcggatcgaaAAATTCAATATTCATCACACTTttcatgaaaa at -64.5 from the transcription start; strong evidence (a person inferred or reviewed a computer inference of sequence function based on similarity to a consensus sequence.; binding of purified proteins; gene expression analysis). PMID 1328649, 2162467
    repressor when bound to cyclic-AMP, site gcggatcgaaAAATTCAATATTCATCACACTTttcatgaaaa at -64.5 from the transcription start; strong evidence (a person inferred or reviewed a computer inference of sequence function based on similarity to a consensus sequence.; binding of purified proteins; gene expression analysis). PMID 1328649, 2162467
- fur (promoter furpb, sigma70): fur, DNA-binding transcriptional dual regulator Fur
    activator when bound to cyclic-AMP, site ttgccgttgtAAATGTAAGCTGTGCCACGTTTttattaacaa at -70.5 from the transcription start; strong evidence (a person inferred or reviewed a computer inference of sequence function based on similarity to a consensus sequence.; site mutation). PMID 2836193
- gltBDF (promoter gltBp, sigma70): gltB, glutamate synthase subunit GltB; gltD, glutamate synthase subunit GltD; gltF, periplasmic protein GltF
    repressor when bound to cyclic-AMP, site tttaataaagAATTTTGCGCTAAAGCACATTTctgtaccaat at -65.5 from the transcription start; confirmed evidence (a person inferred or reviewed a computer inference of sequence function based on similarity to a consensus sequence.; binding of purified proteins; site mutation; gene expression analysis). PMID 17233899
- glgS (promoter glgSp1, sigma38): glgS, surface composition regulator
    activator when bound to cyclic-AMP, site tttcactaaaAAGTGTGATCGGGGACAATATAtttacgcacg at -40.5 from the transcription start; weak evidence (a person inferred or reviewed a computer inference of sequence function based on similarity to a consensus sequence.; gene expression analysis). PMID 1324388
- gntK (promoter gntKp, sigma70): gntK, D-gluconate kinase, thermostable
    activator when bound to cyclic-AMP, site ttaagcccacAAATTTGAAGTAGCTCACACTTatacacttaa at -68.5 from the transcription start; strong evidence (a person inferred or reviewed a computer inference of sequence function based on similarity to a consensus sequence.; binding of cellular extracts; gene expression analysis). PMID 9135111, 11115104, 8655507
- yhfA (promoter yhfAp, sigma70): yhfA, OsmC family protein YhfA
    activator when bound to cyclic-AMP, site actgcacggtAATGTGACGTCCTTTGCATACAtgcagtacat at -42.5 from the transcription start; confirmed evidence (automated inference based on similarity to consensus sequences; a person inferred or reviewed a computer inference of sequence function based on similarity to a consensus sequence.; binding of purified proteins; site mutation; gene expression analysis). PMID 15520470, 1715982, 9582281, 7518773
    repressor when bound to cyclic-AMP, site gtgtctcgctTCAGCATGACCCAGGTCGCCTTccgttgcgcg at 58.5 from the transcription start; confirmed evidence (a person inferred or reviewed a computer inference of sequence function based on similarity to a consensus sequence.; binding of purified proteins; site mutation). PMID 9582281, 1715982, 7518773
- ptsHI-crr (promoter ptsHp5, sigma32): ptsH, phosphocarrier protein HPr; ptsI, PTS enzyme I; crr, Enzyme IIAGlc
    activator when bound to cyclic-AMP, site ttaggtgcttTTTTGTGGCCTGCTTCAAACTTtcgcccctcc at -60.5 from the transcription start; strong evidence (binding of purified proteins; a person inferred or reviewed a computer inference of sequence function based on similarity to a consensus sequence.; gene expression analysis). PMID 10469172
- ptsHI-crr (promoter ptsHp1): ptsH, phosphocarrier protein HPr; ptsI, PTS enzyme I; crr, Enzyme IIAGlc
    activator when bound to cyclic-AMP, site gctgaatcgaTTTTATGATTTGGTTCAATTCTtcctttagcg at -42.5 from the transcription start; weak evidence (automated inference based on similarity to consensus sequences; a person inferred or reviewed a computer inference of sequence function based on similarity to a consensus sequence.; gene expression analysis). PMID 15520470, 2457575, 7852310
- dsdXA (promoter dsdXp, sigma70): dsdX, D-serine transporter; dsdA, D-serine ammonia-lyase
    activator when bound to cyclic-AMP, site ttcaccttcaTTTTTAGATGTAAATCACTCCAttgatgcaat at -87.5 from the transcription start; weak evidence (binding of cellular extracts). PMID 7592420
    activator when bound to cyclic-AMP, site tgagatgagcTAAAGTGAACCATATCTCAATTcaccttcatt at -117.5 from the transcription start; weak evidence (binding of cellular extracts). PMID 7592420
- dadAX (promoter dadAp2, sigma70): dadA, D-amino acid dehydrogenase; dadX, alanine racemase 2
    activator when bound to cyclic-AMP, site agttatcaagATGTGATTAGATTATTATTCTTttactgtatc at 7.0 from the transcription start; strong evidence (a person inferred or reviewed a computer inference of sequence function based on similarity to a consensus sequence.; binding of purified proteins; gene expression analysis). PMID 7906689, 9648752
    activator when bound to cyclic-AMP, site agagtcagggAGATGTGAGCCAGCTCACCATAaaaaagccgc at -59.5 from the transcription start; strong evidence (a person inferred or reviewed a computer inference of sequence function based on similarity to a consensus sequence.; binding of purified proteins; gene expression analysis). PMID 10216857, 8955407, 9648752, 7906689

Encoded by: crp
Also called: GurB; Csm; Cap; Crp
Active forms: CRP-cyclic-AMP DNA-binding transcriptional dual regulator
Effectors that activate it: cyclic-AMP
